Pathway figure: Targeting PI3K/AKT signaling for treatment of idiopathic pulmonary fibrosis
Paper: Targeting PI3K/AKT signaling for treatment of idiopathic pulmonary fibrosis. Jincheng Wang, et al. Acta Pharm Sin B. 2022 Jan;12(1):18-32. PMC8799876, F2
Candidate Homo sapiens genes, from OCR of the figure and alias matching: PLG, KDR, TF

Caption: The involvement of PI3K/AKT in coagulation cascade of IPF. Injured lung will cause the damage of the endothelium and epithelium, resulting in the activation of the coagulation cascade. The integrity of the alveolar-capillary barrier is disrupted, allowing factor X (FX), thrombin and plasminogen to enter the alveolar and interstitial spaces. Meanwhile, reactively increased VEGF combines with the receptor KDR in vascular endothelial cells to activate PI3K/AKT signaling pathway to advocate the growth and migration of endothelium. Endogenous tissue factor (TF) facilitates zymogen protease activation, causing fibrin deposition. Plasmin contributes to the activation of PI3K/AKT, which promotes the mesothelial–mesenchymal transition (MesoMT) and EMT via protease activated receptor 1 (PAR-1).
